Organism: Pseudomonas putida (strain ATCC 700007 / DSM 6899 / JCM 31910 / BCRC 17059 / LMG 24140 / F1)

Sub-pathway: catechol from benzene
Step 1 of 2: Benzene 1,2-dioxygenase subunit alpha, gene bnzA (Pput_2881), UniProt A5W4F2, EC 1.14.12.3, 1.14.12.11
  benzene + NADH + O2 + H(+) = cis-1,2-dihydrobenzene-1,2-diol + NAD(+) [RHEA:13813]
  toluene + NADH + O2 + H(+) = (1S,2R)-3-methylcyclohexa-3,5-diene-1,2-diol + NAD(+) [RHEA:16737]
  Cofactors: [2Fe-2S] cluster, Fe cation
  Function: Catalyzes both the oxidation of benzene and toluene.
Step 1 of 2: Benzene 1,2-dioxygenase subunit beta, gene bnzB (Pput_2880), UniProt A5W4F1, EC 1.14.12.3, 1.14.12.11
  benzene + NADH + O2 + H(+) = cis-1,2-dihydrobenzene-1,2-diol + NAD(+) [RHEA:13813]
  toluene + NADH + O2 + H(+) = (1S,2R)-3-methylcyclohexa-3,5-diene-1,2-diol + NAD(+) [RHEA:16737]
  Cofactors: [2Fe-2S] cluster, Fe cation
  Function: Catalyzes both the oxidation of benzene and toluene. The beta subunit may be responsible for the substrate specificity of the enzyme.

Pathway: benzene degradation (aromatic compound metabolism) in Pseudomonas putida (strain ATCC 700007 / DSM 6899 / JCM 31910 / BCRC 17059 / LMG 24140 / F1).
